MNXR205775: reaction in the MetaNetX namespace

Reaction: (6Z,9Z,12Z,15Z,18Z,21Z)-tetracosahexaenoate (MNXM739437) [side 1] = (6Z,9Z,12Z,15Z,18Z,21Z)-tetracosahexaenoate (MNXM739437) [side 2]
Mass and charge balanced. Transport between compartments.

The same reaction in each source database:
- VMH HMR_9747: tetracosahexaenoic acid, n-3 [lysosome] => tetracosahexaenoic acid, n-3 [cytosol]
- VMH TETHEX3t: tetracosahexaenoic acid, n-3 [extracellular] => tetracosahexaenoic acid, n-3 [cytosol]
